LRRC26 (leucine rich repeat containing 26)
Signalling relations curated in SPIKE. Organism: Homo sapiens.

Interacts with: IKBKE (IP) [PMID 17353931]; PHLDA3 (IP) [PMID 17353931]; IKBKG [PMID 14743216]; SMYD2 (IP) [PMID 17353931]; IFT54 (Y2H) [PMID 17043677]